Receptor: Psg20
Organism: Mus musculus

Ligands in cell-cell communication lists:
Ceacam1 (Cell adhesion molecule CEACAM1): listed by CellChatDB v2; CEACAM signalling; cell-cell contact; PMID 24743304
Ceacam2 (Cell adhesion molecule CEACAM2): listed by CellChatDB v2; CEACAM signalling; cell-cell contact; PMID 24743304